dehydrocrenatidine
Homo sapiens, Comparative Toxicogenomics Database, MeSH C000597852

Dehydrocrenatidine results in decreased phosphorylation of protein:
- MAPK1, MAPK3, MAPK8, MAPK9 (PMID 34076342)

Dehydrocrenatidine results in decreased expression of protein:
- MMP2 (PMID 34076342)

Interactions in context:
- U 0126 promotes the reaction [dehydrocrenatidine results in decreased phosphorylation of MAPK1 protein] (PMID 34076342)
- U 0126 promotes the reaction [dehydrocrenatidine results in decreased phosphorylation of MAPK3 protein] (PMID 34076342)
- pyrazolanthrone promotes the reaction [dehydrocrenatidine results in decreased phosphorylation of MAPK8 protein] (PMID 34076342)
- pyrazolanthrone promotes the reaction [dehydrocrenatidine results in decreased phosphorylation of MAPK9 protein] (PMID 34076342)
- pyrazolanthrone promotes the reaction [dehydrocrenatidine results in decreased expression of MMP2 protein] (PMID 34076342)
- U 0126 promotes the reaction [dehydrocrenatidine results in decreased expression of MMP2 protein] (PMID 34076342)

Effects on cell and tissue processes:
- dehydrocrenatidine results in increased negative regulation of cell migration, in Head, Epithelial Cells, Cell Line, Tumor (PMID 34076342)
- pyrazolanthrone promotes the reaction [dehydrocrenatidine results in increased negative regulation of cell migration], in Head, Epithelial Cells, Cell Line, Tumor (PMID 34076342)
- U 0126 promotes the reaction [dehydrocrenatidine results in increased negative regulation of cell migration], in Head, Epithelial Cells, Cell Line, Tumor (PMID 34076342)
- dehydrocrenatidine results in increased negative regulation of p38MAPK cascade, in Head, Epithelial Cells, Cell Line, Tumor (PMID 34076342)
- dehydrocrenatidine results in decreased regulation of MAPK cascade, in Head, Epithelial Cells, Cell Line, Tumor (PMID 34076342)
- [pyrazolanthrone results in increased response to antineoplastic agent] which results in increased susceptibility to dehydrocrenatidine, in Head, Epithelial Cells, Cell Line, Tumor (PMID 34076342)
- [U 0126 results in increased response to antineoplastic agent] which results in increased susceptibility to dehydrocrenatidine, in Head, Epithelial Cells, Cell Line, Tumor (PMID 34076342)
